Organism: Mus musculus
Source: PhosphoSitePlus regulatory sites

Modified sites with a known effect (3):
- S224 phosphorylation: DRPYPSSsPMHPCNY | process: autophagy, inhibited | PMID 26801615
- S258 phosphorylation: CTTSFSTsPPSQLSS | process: autophagy, inhibited | PMID 26801615
- S354 phosphorylation: DTETVSNsSEGRASP | process: carcinogenesis, induced; autophagy, induced; cell growth, induced | PMID 35246531

Protein: Atg13 (autophagy related 13)
Protein type: Autophagy; Vesicle
UniProt: Q91YI1
